Pathway: L-tryptophan biosynthesis
Organism: Zea mays (Maize)

Class: Amino-acid biosynthesis

Sub-pathway: L-tryptophan from chorismate
Step 5 of 5: Indole-3-glycerol phosphate lyase, chloroplastic, gene BX1, UniProt P42390, EC 4.1.2.8, 4.2.1.20
  (1S,2R)-1-C-(indol-3-yl)glycerol 3-phosphate => indole + D-glyceraldehyde 3-phosphate [RHEA:14081] PMID:9235894
  (1S,2R)-1-C-(indol-3-yl)glycerol 3-phosphate + L-serine = D-glyceraldehyde 3-phosphate + L-tryptophan + H2O [RHEA:10532]
  Location: Plastid, chloroplast
Step 5 of 5: Tryptophan synthase beta chain 1, gene TSB1, UniProt P43283, EC 4.2.1.20
  (1S,2R)-1-C-(indol-3-yl)glycerol 3-phosphate + L-serine = D-glyceraldehyde 3-phosphate + L-tryptophan + H2O [RHEA:10532]
  Cofactors: pyridoxal 5'-phosphate
  Location: Plastid, chloroplast
Step 5 of 5: Tryptophan synthase beta chain 2, chloroplastic, gene TSB2, UniProt P43284, EC 4.2.1.20
  (1S,2R)-1-C-(indol-3-yl)glycerol 3-phosphate + L-serine = D-glyceraldehyde 3-phosphate + L-tryptophan + H2O [RHEA:10532]
  Cofactors: pyridoxal 5'-phosphate
  Location: Plastid, chloroplast
  Function: The beta subunit is responsible for the synthesis of L-tryptophan from indole and L-serine.
